OptFlux repository model Arabidopsis_core_model: methionine synthesis
Organism: Arabidopsis thaliana
6 reactions and 13 genes.

1. CTH synthase, EC 2.5.1.48
   Cysteine + O-Phosphohomoserine => Orthophosphate + Cystathionine  (chloroplast)
   Genes: MTO1

2. CTH beta-lyase, EC 4.4.1.8
   H2O, water + Cystathionine => Pyruvate + Ammonia + Homocysteine  (chloroplast)
   Genes: 4*(CBL)

3. Met synthase, EC 2.1.1.14
   5-Methyltetrahydrofolate + Homocysteine => 5,6,7,8-Tetrahydrofolate + Methionine  (cytosol)
   Genes: MS3 or ATMS1 or MS2

4. Met adenosyltransferase, EC 2.5.1.6
   ATP + H2O, water + Methionine => H+, proton + Orthophosphate + Diphosphate, Pyrophosphate + Adenosylmethionine  (cytosol)
   Genes: SAM1 or MAT3

5. H-Cys S-Met-transf., EC 2.1.1.10
   Homocysteine + Adenosylmethionine => Methionine + Adenosylhomocysteine  (cytosol)
   Genes: HMT-1 or HMT2 or HMT3

6. aH-Cysase, EC 3.3.1.1
   H2O, water + Adenosylhomocysteine <=> Adenosine + Homocysteine  (cytosol)
   Genes: SAHH2 or HOG1